lipoate biosynthesis and incorporation I

Source: MetaCyc pathway diagram

Processes:
1. an octanoyl-[acp] + a [lipoyl-carrier protein]-L-lysine => H+ + acyl-carrier protein + a [lipoyl-carrier protein] N6-octanoyl-L-lysine
   catalysed by: LipB; YLR239C
2. 2 SAM + a [lipoyl-carrier protein] N6-octanoyl-L-lysine + an [Fe-S] cluster scaffold protein carrying a [4Fe-4S]+2 cluster + 6 H+ + 6 a reduced ferredoxin [iron-sulfur] cluster => an [Fe-S] cluster scaffold protein + 2 5'-deoxyadenosine + 4 Fe2+ + 6 an oxidized ferredoxin [iron-sulfur] cluster + 2 sulfide(2-) + a [lipoyl-carrier protein] N6-dihydrolipoyl-L-lysine + 2 met
   catalysed by: LipA; YOR196C

Identifier: PWY0-501
